S-adenosyl-L-methionine biosynthesis in Myxococcus xanthus (strain DK1622)

Class: Amino-acid biosynthesis

Sub-pathway: S-adenosyl-L-methionine from L-methionine
Step 1 of 1: S-adenosylmethionine synthase, gene metK (MXAN_6517), UniProt Q1CY83, EC 2.5.1.6
  L-methionine + ATP + H2O = S-adenosyl-L-methionine + phosphate + diphosphate [RHEA:21080]
  Cofactors: Mg(2+), K(+)
  Location: Cytoplasm
  Function: Catalyzes the formation of S-adenosylmethionine (AdoMet) from methionine and ATP. The overall synthetic reaction is composed of two sequential steps, AdoMet formation and the subsequent tripolyphosphate hydrolysis which occurs prior to release of AdoMet from the enzyme.
  Evidence for the pathway: by sequence model
